The Retromer-dependent Vacuolar Protein Sorting (R-VPS) Family (TC 9.A.63)

Transporter Classification Database family. Class 9: Incompletely Characterized Transport Systems; subclass 9.A: Recognized transporters of unknown biochemical mechanism. Superfamily: Retromer Superfamily.

Endosomes are dynamic organelles that need to combine the ability to successfully deliver proteins and lipids to the lysosome, and recycle others to the Golgi or the plasma membrane. Retromer, which is implicated in retrieval of proteins from endosomes to the Golgi or the plasma membrane, can act on vacuoles. Recycling of the transmembrane receptor Vps10 from vacuoles requires the retromer, the dynamin-like Vps1, and the Rab7 GTPase Ypt7. Retromer and Vps1 leave the vacuole together with the cargo, whereas Ypt7 stays behind, in agreement with its regulatory function. Recycled cargo then accumulates in endosomes and later in the Golgi, implying consecutive sorting steps to the final destination. Thus, retromer and Vps1 are essential to maintain vacuole membrane organization. Taken together, and retromer cooperates with Vps1 and the Rab Ypt7 protein to clear the vacuole of selected membrane proteins (Arlt et al. 2015). The involvement of endosomal microdomains in sorting has been reviewed (Norris and Grant 2020). Assembly and fission of tubular carriers mediate protein sorting in endosomes (Gopaldass et al. 2024).

Retromer is an evolutionarily conserved multimeric protein complex that mediates intracellular transport of various vesicular cargoes and functions in a wide variety of cellular processes including polarized trafficking, developmental signaling and lysosome biogenesis. Through its interaction with the Rab GTPases and their effectors, membrane lipids, molecular motors, the endocytic machinery and actin nucleation promoting factors, retromer regulates sorting and trafficking of transmembrane proteins from endosomes to the trans-Golgi network (TGN) and the plasma membrane (Liu 2016). Retromer contributes to a diverse set of developmental, physiological and pathological processes (Liu 2016). A constituent of the retromer complex is ANKRD50 (Kvainickas et al. 2016). The endosomal trafficking of signaling membrane proteins, such as receptors, transporters and channels, is mediated by the retromer-mediated sorting machinery, composed of a cargo-selective vacuolar protein sorting trimer and a membrane-deforming subunit of sorting nexin proteins. The isoforms, sorting nexin 5 (SNX5) and SNX6, play distinctive regulatory roles in retrograde membrane trafficking. Structural determinants specific for retromer protein sorting nexin 5 in regulating subcellular retrograde membrane traffickinghave been determined (Chen et al. 2023).

The retromer was first identified in genetic screens for genes involved in endosome-to-Golgi retrieval of Vps10p, the transmembrane sorting receptor for the vacuolar hydrolase carboxypeptidase Y (CPY) in the yeast Saccharomyces cerevisiae (Liu 2016). It is the endosomal coat complex that serves both cargo recognition and membrane deformation functions essential for sorting and trafficking of transmembrane proteins. It is a heteropentameric assembly composed of the Vps35-Vps29-Vps26 trimer and the Vps5p with Vps17p dimer, the latter being the yeast homolog of sorting nexin (SNX) family members that can bind and bend membranes. The core complex of retromer, the Vps35-Vps29-Vps26 subcomplex, is conserved across all eukaryotes. Although the core complex has been shown to interact with cargo proteins and was hence termed the cargo-selective complex (CSC), it was later found that the SNX components of retromer are also involved in cargo recognition. Cargo selectivity arises from defined combinations of the CSC with SNX family members in a given vesicular transport pathway. In yeast, the CSC and the SNX dimer forms a stable, biochemically isolatable complex, but in higher eukaryotes, the interaction between the CSC and SNXs is weaker and more transient. In mammals, the retromer interacts with many other proteins and is functionally and mechanistically diversified in mediating distinct membrane trafficking pathways in a variety of cellular processes (Liu 2016). Bcl-xES, a BH4- and BH2-containing antiapoptotic protein, delays Bax oligomer formation and binds Apaf-1, blocking procaspase-9 activation (Schmitt et al. 2004).

The retromer complex is a trafficking assembly composed of at least three proteins - Vps26, Vps29 and Vps35 - in Saccharomyces cerevisiae. Mammalian retromer sorts transmembrane proteins from the endosome to the trans-Golgi network (TGN), and plays a role in multiple trafficking pathways, including recycling to the plasma membrane and regulation of cell polarity (Follett et al. 2017). Retromer and its interacting proteins have been linked to familial forms of neurodegenerative diseases such as Alzheimer's (AD) and Parkinson's (PD). The transmembrane domains in target proteins modulate sorting of membrane proteins in Toxoplasma gondii (Karsten et al. 2004).

Newly synthesized glycosylphosphatidylinositol-anchored proteins having a very long chain ceramide lipid moiety cluster and sort into specialized endoplasmic reticulum exit sites that are distinct from those used by transmembrane proteins, and the chain length of the ceramide in the endoplasmic reticulum membrane is critical for this sorting selectivity (Rodriguez-Gallardo et al. 2020).

Retromer is an endosomal multi-protein complex that organizes the endocytic recycling of a vast range of integral membrane proteins. Jimenez-Orgaz et al. 2017 established an additional retromer function in controlling the activity and localization of the late endosomal small GTPase RAB7. RAB7 not only decorates late endosomes or lysosomes, but is also present on the endoplasmic reticulum, trans-Golgi network and mitochondrial membranes, a localization that is maintained by retromer and the retromer-associated RAB7-specific GAP TBC1D5. In the absence of either TBC1D5 or retromer, RAB7 activity state and localization are no longer controlled, and hyperactivated RAB7 expands over the entire lysosomal domain. Lysosomal accumulation of hyperactivated RAB7 results in a striking loss of RAB7 mobility and depletion of the inactive RAB7 pool on endomembranes. This control of RAB7 activity is not required for the recycling of retromer-dependent cargoes, but instead enables the correct sorting of the autophagy-related transmembrane protein ATG9a as well as autophagosome formation around damaged mitochondria during Parkin-mediated mitophagy (Jimenez-Orgaz et al. 2017).

The lysosome (or vacuole in yeast) receives membrane proteins from the secretory, endocytic, and macroautophagy/autophagy pathways. Some of these membrane proteins are recycled. The transmembrane autophagy protein Atg27 is recycled from the vacuole membrane using a 2-step recycling process (Suzuki and Emr 2018). First, the Snx4 complex recycles Atg27 from the vacuole to the endosome. Then, the retromer complex mediates endosome-to-Golgi retrograde transport. Thus, 2 distinct protein complexes facilitate the sequential retrograde trafficking for Atg27 (Suzuki and Emr 2018). Atg27 was the first physiological substrate for the vacuole-to-endosome retrograde trafficking pathway.

Retromer is required to maintain lysosomal amino acid signaling through mTORC1 across species (Kvainickas et al. 2019). Without retromer, amino acids do not stimulate mTORC1 translocation to the lysosomal membrane, which leads to a loss of mTORC1 activity and increased induction of autophagy. This effect on mTORC1 activity is not linked to retromer's role in the recycling of transmembrane proteins. Instead, retromer cooperates with the RAB7-GAP TBC1D5 to restrict late endosomal RAB7 into microdomains that are spatially separated from the amino acid-sensing domains. Upon loss of retromer, RAB7 expands into the ragulator-decorated amino acid-sensing domains and interferes with RAG-GTPase and mTORC1 recruitment. Depletion of retromer in Caenorhabditis elegans reduces mTORC1 signaling and extends the lifespan of the worms, confirming a role for retromer in the regulation of mTORC1 activity and longevity (Kvainickas et al. 2019).

Retromer (VPS26/VPS35/VPS29) is a highly conserved eukaryotic protein complex that localizes to endosomes to sort transmembrane protein cargoes into vesicles and elongated tubules. It mediates retrieval pathways from endosomes to the trans-Golgi network in all eukaryotes and further facilitates recycling pathways to the plasma membrane in metazoans. In cells, retromer engages multiple partners to orchestrate the formation of tubulovesicular structures, including sorting nexin (SNX) proteins, cargo adaptors, GTPases, regulators, and actin remodeling proteins. Retromer-mediated pathways are especially important for sorting cargoes required for neuronal maintenance, which links retromer loss or mutation to multiple human brain diseases and disorders. 3-d structures reveal retromer assembles into an arch-shaped scaffold and suggest the scaffold may be flexible and adaptable in cells. Interactions with cargo adaptors, particularly SNXs, likely orient the scaffold with respect to phosphatidylinositol-3-phosphate (PtdIns3P)-enriched membranes. Pharmacological small molecule chaperones stabilize retromer in cultured cell and mouse models. Chandra et al. 2020 reviewed structural and biophysical advances in understanding retromer structure.